Reaction: Naringenin + NADH + H+ <=> Phloretin + NAD+
KEGG reaction R13073

[Equation]
Naringenin + NADH + H+ <=> Phloretin + NAD+

[Compounds]
* NAD+ (C00003, C21H28N7O14P2)
* NADH (C00004, C21H29N7O14P2)
* H+ (C00080, H)
* Naringenin (C00509, C15H12O5)
* Phloretin (C00774, C15H14O5)

[Substrate-product pairs]
* Naringenin / Phloretin (RC03577)

[Pathways]
* Degradation of flavonoids (map00946)
* Metabolic pathways (map01100)

[Modules]
* Flavone degradation, luteolin/apigenin => DHCA/phloretate (M00967)

[Orthologs]
* flavanone/flavanol-cleaving reductase (fcr, K26178)

[Comment]
* NADH-dependent flavanone-cleaving reductase

[References]
* Braune A et al. An NADH-Dependent Reductase from Eubacterium ramulus Catalyzes the Stereospecific Heteroring Cleavage of Flavanones and Flavanonols. Appl Environ Microbiol 85:e01233-19 (2019) PMID:31375488
